hydrogen oxidation I (aerobic)

Source: MetaCyc pathway diagram

Identifier: P283-PWY

Processes:
1. H2 + A <=> A(H2)
   catalysed by: [NiFe]-hydrogenase (membrane bound) (HoxG, HoxZ, HoxK) (needs or is activated by an iron-sulfur cluster [plasma membrane], Ni2+ [plasma membrane]) (inhibited by Mg2+ [plasma membrane], citrate [plasma membrane], ferric chloride [plasma membrane], p-chloromercuribenzoate [plasma membrane], Cu2+ [plasma membrane], Ni2+ [plasma membrane], Hg2+ [plasma membrane]); uptake hydrogenase (HupL, HupS)
